Organism: Saccharomyces cerevisiae S288C
EC: 2.3.3.13
Location: Mitochondrion
General function: Involved in 2-isopropylmalate synthase activity
Specific function: Catalyzes the condensation of the acetyl group of acetyl-CoA with 3-methyl-2-oxobutanoate (2-oxoisovalerate) to form 3-carboxy-3-hydroxy-4-methylpentanoate (2-isopropylmalate). Redundant to LEU4, responsible of about 20% of alpha-IPMS activity. Involved in leucine synthesis

Reactions
2-Isopropylmalic acid + Coenzyme A <=> Acetyl-CoA + water + Alpha-Ketoisovaleric acid
Acetyl-CoA + Alpha-Ketoisovaleric acid + water => 2-Isopropylmalic acid + hydron + Coenzyme A

Pathways
Pyruvate metabolism (PW002447); Pyruvate metabolism (ec00620); Valine, leucine and isoleucine biosynthesis (ec00290)

Metabolites
Coenzyme A; 2-Isopropylmalic acid; Acetyl-CoA; Alpha-Ketoisovaleric acid; hydron; water

Gene Ontology
Function: transferase activity, transferring acyl groups; transferase activity, transferring acyl groups, acyl groups converted into alkyl on transfer; 2-isopropylmalate synthase activity; catalytic activity; transferase activity
Process: organic acid metabolic process; oxoacid metabolic process; carboxylic acid metabolic process; branched chain family amino acid metabolic process; leucine metabolic process; leucine biosynthetic process; metabolic process; cellular metabolic process; cellular amino acid and derivative metabolic process; cellular amino acid metabolic process

References
PMID 9200815, PMID 9169874, PMID 10790691, PMID 14562095, PMID 14562106

Protein: 2-isopropylmalate synthase 2, mitochondrial (LEU9, YOR108W, UniProt Q12166); also called Alpha-IPM synthase 2, Alpha-isopropylmalate synthase 2, Alpha-isopropylmalate synthase II